# Gamma-secretase complex (Aph1a, Ncstn, Psen1, Psenen, Tmp21)

Organism: Mus musculus
Source: CORUM
Purification: coimmunoprecipitation
Reference: PMID 16641999

Subunits (5):
- Aph1a (aph1 homolog A, gamma secretase subunit): Gamma-secretase subunit APH-1A
- Ncstn (nicastrin): Nicastrin
- Psen1 (presenilin 1): Presenilin-1
- Psenen (presenilin enhancer gamma secretase subunit): Gamma-secretase subunit PEN-2
- Tmed10 (transmembrane p24 trafficking protein 10): Transmembrane emp24 domain-containing protein 10

Functions: protein processing; membrane protein proteolysis
